sphingolipid biosynthesis (plants)

Organism: Arabidopsis thaliana
Source: AraCyc PMN 17

Reaction steps:
1. H+ + L-serine + palmitoyl-CoA => CO2 + 3-dehydrosphinganine + coenzyme A (EC 2.3.1.50; SERINE-C-PALMITOYLTRANSFERASE-RXN)
   enzyme: serine C-palmitoyltransferase, encoded by AT4G36480, AT3G48790, AT3G48780, AT1G06515
   enzyme: serine palmitoyltransferase, encoded by AT5G23670.1
2. 3-dehydrosphinganine + NADPH + H+ => sphinganine + NADP+ (EC 1.1.1.102; 3-DEHYDROSPHINGANINE-REDUCTASE-RXN)
   enzyme: 3-ketodihydrosphinganine reductase, encoded by TSC10A (AT3G06060); located in endoplasmic reticulum membrane; evidence: PMID 21421810. Note: TSC10A is a 3-ketodihydrosphinganine (KDS) reductase based on genetic complementation of a yeast mutant and direct enzymatic assays using recombinant TSC10A expressed in yeast. A functional GFP-tagged TSC10A fusion protein localizes in the ER membrane, and, like its yeast ortholog, this Arabidopsis protein appears to have its C-terminus on the cytoplasmic face of the ER, however, unlike Tsc10p from yeast, this Arabidopsis protein appears to have its N-terminus on the lumenal face of the ER [PMID 21421810]. There are also some interesting differences in the specificities of the enzymes from the two species. While the yeast Tsc10p enzyme only acts with NADPH, the TSC10A and TSC10B orthologs can also use NADH, albeit with less activity. All three enzymes, including TSC10A seem to be relatively promiscuous and can catalyze the reduction of sphinganines with chain lengths varying from 12 to 20 carbons. But, of the two related genes in Arabidopsis, TSC10A has a unique ability to produce not only the biologically relevant D-erythro form of dihydrosphingosine (DHS), but also the L-threo form that appears to have anti-cancer properties [PMID 17613006, 21421810]. Mutant plants with a disrupted TSC10A gene have altered ionomes, with increased levels of Na, K, and Rb and decreased levels of Ca, Mg, Fe, and Mo in their leaves. tsc10a-2 mutants also have higher levels of ceramides and hydroxyceramides than wild type plants but their levels of glucosylceramides are reduced. These mutants also have an altered suberin composition and deposition pattern in their roots, possibly as a result of lipid raft perturbations caused by the alterations in sphingolipid metabolism [PMID 21421810, 12949535]. TSC10A appears to be responsible for the majority of the KDS reductase activity in Arabidopsis since tsc10a-2 mutants have lost most of this activity, despite the presence of a wild type copy of the TSC10B gene. However, TSC10B likely also contributes to total KDS reductase activity in vivo based on the observation that tsc10a tsc10b double mutants are not viable [PMID 21421810].
   enzyme: 3-ketodihydrosphinganine (C18) reductase, encoded by TSC10A (AT3G06060); located in endoplasmic reticulum membrane; evidence: PMID 21421810. Note: TSC10A is a 3-ketodihydrosphinganine (KDS) reductase based on genetic complementation of a yeast mutant and direct enzymatic assays using recombinant TSC10A expressed in yeast. A functional GFP-tagged TSC10A fusion protein localizes in the ER membrane, and, like its yeast ortholog, this Arabidopsis protein appears to have its C-terminus on the cytoplasmic face of the ER, however, unlike Tsc10p from yeast, this Arabidopsis protein appears to have its N-terminus on the lumenal face of the ER [PMID 21421810]. There are also some interesting differences in the specificities of the enzymes from the two species. While the yeast Tsc10p enzyme only acts with NADPH, the TSC10A and TSC10B orthologs can also use NADH, albeit with less activity. All three enzymes, including TSC10A seem to be relatively promiscuous and can catalyze the reduction of sphinganines with chain lengths varying from 12 to 20 carbons. But, of the two related genes in Arabidopsis, TSC10A has a unique ability to produce not only the biologically relevant D-erythro form of dihydrosphingosine (DHS), but also the L-threo form that appears to have anti-cancer properties [PMID 17613006, 21421810]. Mutant plants with a disrupted TSC10A gene have altered ionomes, with increased levels of Na, K, and Rb and decreased levels of Ca, Mg, Fe, and Mo in their leaves. tsc10a-2 mutants also have higher levels of ceramides and hydroxyceramides than wild type plants but their levels of glucosylceramides are reduced. These mutants also have an altered suberin composition and deposition pattern in their roots, possibly as a result of lipid raft perturbations caused by the alterations in sphingolipid metabolism [PMID 21421810, 12949535]. TSC10A appears to be responsible for the majority of the KDS reductase activity in Arabidopsis since tsc10a-2 mutants have lost most of this activity, despite the presence of a wild type copy of the TSC10B gene. However, TSC10B likely also contributes to total KDS reductase activity in vivo based on the observation that tsc10a tsc10b double mutants are not viable [PMID 21421810].
   enzyme: 3-ketodihydrosphinganine reductase, encoded by TSC10B (AT5G19200); located in endoplasmic reticulum membrane; evidence: PMID 21421810. Note: TSC10B is a 3-ketodihydrosphinganine (KDS) reductase based on genetic complementation of a yeast mutant and direct enzymatic assays using recombinant TSC10B expressed in yeast. GFP-tagged TSC10B localizes in the ER membrane, and, like its yeast ortholog, this Arabidopsis protein appears to have its C-terminus on the cytoplasmic face of the ER, (although this has not been conclusively demonstrated through experimental means). Unlike Tsc10p from yeast, this Arabidopsis protein appears to have its N-terminus on the lumenal face of the ER [PMID 21421810]. There are also some interesting differences in the specificities of the enzymes from the two species. While the yeast Tsc10p enzyme only acts with NADPH, the TSC10A and TSC10B orthologs can also use NADH, albeit with less activity. All three enzymes, including TSC10B seem to be relatively promiscuous and can catalyze the reduction of sphinganines with chain lengths varying from 12 to 20 carbons. And, of the two related genes in Arabidopsis, TSC10A has a unique ability to produce not only the biologically relevant D-erythro form of dihydrosphingosine (DHS), but also the L-threo form that appears to have anti-cancer properties [PMID 17613006, 21421810]. Mutant plants with a disrupted TSC10B gene have altered ionomes and show changes in the levels of Li, K, Rb, B, Ca, Fe, Cd, and Mo in their leaves [PMID 21421810]. TSC10A appears to be responsible for the majority of the KDS reductase activity in Arabidopsis since tsc10a-2 mutants have lost most of this activity, despite the presence of a wild type copy of the TSC10B gene. However, TSC10B likely also contributes to total KDS reductase activity in vivo based on the observation that tsc10a tsc10b double mutants are not viable. Interestingly, in tsc10b-2 mutants, the levels of 3-KDS reductase activity are higher than in wild type plants, but this likely results from the increased level of TSC10A transcripts in these plants [PMID 21421810].
3. sphinganine + an acyl-CoA => a dihydroceramide + coenzyme A + H+ (EC 2.3.1.24; RXN-7792)
   no enzyme is linked to this step in the database
4. a dihydroceramide + a sterol 3-glucoside => a β-D-glucosyl-N-acylsphinganine + a sterol (EC 2.4.1; RXN-7801)
   no enzyme is linked to this step in the database
5. UDP-α-D-glucose + a dihydroceramide => a β-D-glucosyl-N-acylsphinganine + UDP + H+ (EC 2.4.1.80; RXN-7793)
   no enzyme is linked to this step in the database
   follows step 3
6. a β-D-glucosyl-N-acylsphinganine + dioxygen + 2 ferrocytochrome b5 + 2 H+ => a β-D-glucosyl-N-acylsphingosine + 2 ferricytochrome b5 + 2 H2O (EC 1.14.19.17; RXN-11341)
   enzyme: sphingolipid δ4 desaturase, encoded by AT4G04930
   follows step 4
7. a dihydroceramide + dioxygen + 2 ferrocytochrome b5 + 2 H+ => a (C18)-phytoceramide + H2O + 2 ferricytochrome b5 (EC 1.14.18.5; RXN-14250)
   enzyme: Sphinganine C4-monooxygenase 1, encoded by AT1G69640; evidence: PMID 11297741. Note: Arabidopsis has two isoenzymes of sphinganine 4-hydroxylase. The activities of the two isoenzymes were confirmed by heterologous expression in the yeast sur2 mutant lacking sphinganine 4-hydroxylase. HPLC, EI-MS and NMR analysis of the products accumulated in yeast transformants clearly showed that the isoenzyme encoded by AT1G14290 converts D-erythro-sphinganine into D-ribo-4-hydroxysphinganine in a stereospecific manner. Properties of the two isoenzymes are not further characterized.
   enzyme: Sphinganine C4-monooxygenase 2, encoded by AT1G14290; evidence: PMID 11297741. Note: Arabidopsis has two isoenzymes of sphinganine 4-hydroxylase. The activities of the two isoenzymes were confirmed by heterologous expression in the yeast sur2 mutant lacking sphinganine 4-hydroxylase. HPLC, EI-MS and NMR analysis of the products accumulated in yeast transformants clearly showed that the isoenzyme encoded by AT1G14290 converts D-erythro-sphinganine into D-ribo-4-hydroxysphinganine in a stereospecific manner. Properties of the two isoenzymes are not further characterized.
   follows step 3
8. a (C18)-phytoceramide + dioxygen + 2 ferrocytochrome b5 + 2 H+ => an (8E)-4-hydroxysphing-8-enine ceramide + 2 ferricytochrome b5 + 2 H2O (EC 1.14.19.29; RXN-7798)
   enzyme: sphingolipid long-chain base delta 8 desaturase, encoded by AT3G61580. Note: The N-terminal sequence of the Arabidopsis protein is characteristic of cytochrome b5. Cytochrome b5 is the electron donor of many known desaturases. The fusion of cytochrom b5 with delta-8 sphingolipid desaturase may be a functional advantage. Heterologous expressing of the protein in yeast demonstrated that it is capable to convert the endogenous C18 phytosphinganine to phytosphingenine. Two regioisomeric phytosphingenines were formed with a 3:1 ratio of delta-8 and delta-9 double bonds. The enzyme is stereo-unselective and the desaturation products contain both cis- and trans-isomers. Note that the delta-9 regioisomers formed in the yeast transformants are not found in natural plant long chain bases. It was later indicated to be artifacts of analysis.
   enzyme: sphingolipid 8-(E/Z)-desaturase, encoded by AT2G46210
9. a dihydroceramide + ATP => a dihydroceramide 1-phosphate + ADP + H+ (EC 2.7.1.138; RXN-7799)
   enzyme: ceramide kinase, encoded by AT5G51290; activated by Ca2+; evidence: PMID 14563678. Note: In vitro assay of the purified recombinant ceramide kinase showed that short chain ceramides (C6 and C8) are the effective substrates, whereas naturally occurring ceramides are not. The Km for C8 ceramide is 24.4 uM.
   follows step 3
10. a dihydroceramide + dioxygen + 2 ferrocytochrome b5 + 2 H+ => a (2'R)-2'-hydroxydihydroceramide + 2 ferricytochrome b5 + H2O (EC 1.14.18.7; RXN-7796)
   enzyme: sphingolipid very long chain fatty acid α-hydroxylase, encoded by AT2G34770. Note: Unlike the yeast homolog, the Arabidopsis protein does not contain a cytochrome b5 domain. The Arabidopsis protein, heterologously expressed in a yeast mutant lacking the alpha-hydroxylase activity, was able to functional complement the yeast mutant. It restored the content of alpha-hydroxy C26:0 fatty acid with the expanse of its C26:0 precursor.
   enzyme: sphingolipid fatty acid alpha-hydroxylase, encoded by AT4G20870; located in endoplasmic reticulum
   follows step 3
11. a 1-phosphatidyl-1D-myo-inositol + a dihydroceramide => an inositolphosphodihydroceramide + a 1,2-diacyl-sn-glycerol (EC 2.7.1; RXN-7795)
   enzyme: inositolphosphorylceramide synthase, encoded by AT2G37940
   follows step 3
12. sphinganine + ATP => H+ + sphinganine 1-phosphate + ADP (EC 2.7.1.91; SPHINGANINE-KINASE-RXN)
   enzyme: sphingosine kinase, encoded by AT4G21534
   enzyme: sphinganine kinase, encoded by AT4G21540
   follows step 2
13. sphinganine + dioxygen + 2 ferrocytochrome b5 + 2 H+ => phytosphingosine + H2O + 2 ferricytochrome b5 (EC 1.14.18.5; RXN3O-1380)
   enzyme: sphinganine 4-hydroxylase, encoded by AT1G69640, AT1G14290; evidence: PMID 11297741. Note: Arabidopsis has two isoenzymes of sphinganine 4-hydroxylase. The activities of the two isoenzymes were confirmed by heterologous expression in the yeast sur2 mutant lacking sphinganine 4-hydroxylase. HPLC, EI-MS and NMR analysis of the products accumulated in yeast transformants clearly showed that the isoenzyme encoded by AT1G14290 converts D-erythro-sphinganine into D-ribo-4-hydroxysphinganine in a stereospecific manner. Properties of the two isoenzymes are not further characterized.
   follows step 2

Genes (21): LCB1, LCB2, AT3G48790, SPT1, AT1G06515, TSC10A, TSC10B, DES-1-LIKE, SBH1, SBH2, SLD1, SLD2, ACD5, FAH1, FAH2, AtIPCS2, SPHK2, SPHK1, AT2G19880, AtIPCS3, AtIPCS1

Identifier: PWY-5129
Pathway class: Sphingolipid Biosynthesis

Summary:
Supporting evidence for this pathway in Arabidopsis thaliana col: This pathway is on the list of Common Viridiplantae Pathways (CVP) generated for the COMET project, which includes pathways that are thought to be present in all or most Viridiplantae species including algae. All UPP pathways are automatically imported into databases regardless of Pathologic predictions. Summary from MetaCyc: General Background Sphingolipids are ubiquitous components of eukaryotic cells. They are composed of a long-chain base (amino alcohol), an amide linked fatty acyl chain, and a polar head. The predominant long-chain bases in plants are C18 amino alcohols, with sphinganine, 4-hydroxysphinganine, and 4-hydroxy-8-sphingenine being the prevalent long-chain bases. The prevalent long-chain base of many mammalian sphingolipids, sphingosine (4-sphingenine), is found only in trace amounts in plants. The predominant fatty acyl chains in plants are alpha-hydroxy fatty acids, with saturated C22 to C26 hydroxy fatty acyl chains, especially 2-hydroxylignoceric acid, are the most common ones. Ceramide (without a polar head group), glucosylceramide, and derivatives of inositolphosphorylceramide are the predominant plant sphingolipids. Sphingomyelin, which has phosphocholine as the polar head group and is the major phosphosphingolipid in animals, has not been detected in plants. On the other hand, yeast contains exclusively inositolphosphorylceramides. Species- and tissue-specific diversity of the long-chain base and fatty acyl chain exists in plant glucosylceramides. In general, seed glucosylceramides are enriched with dihydroxy long-chain bases and C16 to C20 saturated hydroxy fatty acids. In contrast, leaves are enriched with trihydroxy long-chain bases and very long-chain (C20 to C26) saturated and monoenoic hydroxy fatty acids. Monoenoic hydroxyl fatty acids are predominantly found in glucosylceramides from cold hardy crops and Arabidopsis. It is estimated that sphingolipids account for up to 10% of total lipids in plants. Glucosylceramide is the major sphingolipid. It is a significant lipid component of the plant cell plasma and tonoplast. While our knowledge of sphingolipid functions are mainly learned from studies in mammals and yeast, plant sphingolipids are thought to serve as membrane structural components and signal molecules. About This Pathway Two mechanisms were shown for ceramide formation via condensation of a fatty acyl group with the amino group of a long chain base. One utilizes acyl-CoAs and is catalyzed by sphinganine N-acyltransferase, the other uses free fatty acids by ceramide synthase. The sphinganine N-acyltransferase route is most likely the major route in plants. The relative activity of sphinganine N-acyltransferase using acyl-CoA of varying chain length from 16 to 24 carbons parallel the distribution of fatty acyl chains in glucosylceramides from different plant sources. It suggests that sphinganine N-acyltransferase plays a key role in determining the respective acyl chain composition of naturally occurring plant glucosylceramides. Although hydroxylation of the long chain base can occur with free sphinganine, hydroxylation and desaturation of long chain bases, as well as alpha-hydroxylation of fatty acyl chains, occur primarily after the formation of ceramides.
